DVU0030 regulon
Desulfohalobium retbaense DSM 5692, RegPrecise 3

Biological process: Amino acid transport
Regulator family: GntR/MocR
Regulator locus tag: Dret_1471
Regulog: DVU0030 - Desulfovibrionales
Regulator type: Transcription factor
Size: 3 genes in 2 operons
Method: comparative genomics reconstruction; positions are relative to the first gene's start codon

Regulated operons:
- Dret_1470-Dret_1469. Site: TCGAAATTGTATCTGTCTCAG at -372 (score 4.5). Genes: Dret_1470: Branched-chain amino acid transport protein azlC; Dret_1469: Branched-chain amino acid transport protein azlD.
- Dret_1471. Site: CTGAGACAGATACAATTTCGA at -40 (score 4.5). Genes: Dret_1471: transcriptional regulator, GntR family.
